Pathway figure: Toll-like receptor (TLR) action for potential application in antitumor therapy
Paper: The Role of Toll-Like Receptors in Oncotherapy. Caiqi Liu, et al. Oncol Res. 2019;27(8):965-978. PMC7848423, F1
Automatic matches of the figure's words to Mus musculus gene names (unchecked): Naip5, Map1s, Nlrc4

Caption: Proposed mechanism of Toll-like receptor (TLR) action for potential application in antitumor therapy. Activation of p53 by DNA stress or anticancer drugs results in enhanced TLR signaling. Activated TLR induces autophagy by modulating Bcl-2/XL and p27 by recruitment of MAP1S through a noncanonical pathway. TLR3 signaling activates caspase 3 and caspase 8 via receptor-interacting protein 1 (RIP1) and induces apoptosis. Flagellin induces cell apoptosis via TLR5 and activates caspase 1 via neuronal apoptosis inhibitory protein 5 (Naip5)/NLR family CARD domain-containing protein 4 (NLRC4) pathway.
